Relations of Homo sapiens PTPRCAP in Comparative Toxicogenomics Database, through Pathway Commons

PTPRCAP is affected by (R)-pantothenic acid [PMID 19397697]; 17beta-estradiol [PMID 31614463]; Resveratrol [PMID 23557933]; acetylsalicylic acid [PMID 15928584]; all-trans-retinoic acid [PMID 33167477]; bis(2-ethylhexyl) phthalate [PMID 28412506]; calcitriol [PMID 26485663]; choline [PMID 17616785]; cisplatin [PMID 27392435]; formaldehyde [PMID 23649840]; gold molecular entity [PMID 34973136]; methyl methanesulfonate [PMID 23649840]; nickel atom [PMID 24768652, 25583101]; pentanal [PMID 26079696]; propanal [PMID 26079696]; rotenone [PMID 29955902]; urethane [PMID 28818685]; valproic acid [PMID 29154799].